A) Selected Metabolic Targets in Cancer: Glycolytic Enzymes, Lactate Handling, and Mitochondrial Shuttles
Deciphering enemy tactics – the narrow path to an optimal anti-cancer strategy targeting the Warburg effect. Kinga A. Kocemba–Pilarczyk, et al. Pharmacol Rep. 2025 Aug 1;77(5). PMC12443925, F1

A) Selected Metabolic Targets in Cancer: Glycolytic Enzymes, Lactate Handling, and Mitochondrial Shuttles. Summary of selected metabolic targets in cancer, including glycolytic enzymes (HK2, PKM2, PFKFB3/4), reducing equivalents shuttles (MAS, G3PS), lactate metabolism, NAD⁺ regeneration, and NADPH-producing enzymes (ME1, G6PD, IDH). The figure highlights the metabolic reprogramming supporting tumor growth and survival. HK2 – hexokinase 2, PKM – muscle pyruvate kinase M (PKM2), MAS – malate–aspartate shuttle, G3PS – glycerol-3-phosphate shuttle, NAD⁺ – nicotinamide adenine dinucleotide (oxidized form), NADH – nicotinamide adenine dinucleotide (reduced form), NADP⁺ – nicotinamide adenine dinucleotide phosphate (oxidized form), NADPH – nicotinamide adenine dinucleotide phosphate (reduced form), PFKFB3–6-phosphofructo-2-kinase/fructose-2,6-bisphosphatase 3, PFKFB4–6-phosphofructo-2-kinase/fructose-2,6-bisphosphatase 4, LDHA – lactate dehydrogenase A, LDHB – lactate dehydrogenase B, MCT1 – monocarboxylate transporter 1, MCT4 – monocarboxylate transporter 4, PPP – pentose phosphate pathway. B) De novo, Preiss–Handler, and salvage pathways of NAD⁺ biosynthesis. Schematic representation of key enzymatic reactions involved in NAD⁺ production from tryptophan, nicotinic acid, and nicotinamide, highlighting the roles of NAPRT, NAMPT, and NMNAT in maintaining NAD⁺ levels essential for tumor growth. Nicotinamide adenine dinucleotide (NAD), Nicotinic acid adenine dinucleotide (NAAD) Quinolinate phosphoribosyltransferase (QPRT), Nicotinic acid phosphoribosyltransferase (NAPRT), Nicotinic acid mononucleotide (NAMN), Nicotinamide mononucleotide adenylyltransferase (NMNAT), Nicotinamide phoribosyltransferase (NAMPT), Nicotinamide riboside kinase (NRK), NAD synthetase (NADSYN). C) Overloading of shuttles triggers lactate production in highly proliferative cells. Saturation of the malate–aspartate shuttle (MAS) and glycerol–3–phosphate shuttle (G3PS) limits NAD⁺ regeneration in proliferating cancer cells. When these pathways are overloaded due to high glycolytic and biosynthetic activity, excess NADH is diverted to lactate production via LDH, reinforcing the Warburg effect. Lactate dehydogenase (LDH), Glyceraldehyde 3–phosphate dehydrogenase (GAPDH), Malate–aspartate shuttle (MAS), Glycerol–3–phosphate shuttle (G3PS)

Automatic matches of the figure's words to Homo sapiens gene names (unchecked): PFKFB3, NAMPT, LDHA, CD38, SARM1, CAPS
